Pathway figure: Synthetic Pathway for the L-4-epi-Vancosamine Building Block
Paper: Reagent-Controlled Synthesis of the Branched Trisaccharide Fragment of the Antibiotic Saccharomicin B. Sameh E. Soliman, et al. Org Lett. 2018 Jun 1;20(11):3413-3417. PMC6094932, S1
